MNXR158610: HMR 3056

Reaction: 10 NADH (MNXM10) + 10 acetyl-CoA (MNXM1104266) + propanoyl-CoA (MNXM1364266) + 10 H(+) (MNXM1) + 10 H2O2 (MNXM732620) = tricosanoyl-CoA (MNXM1104122) + 10 CoA (MNXM727276) + 10 O2 (MNXM735438) + 10 NAD(+) (MNXM8) + 10 H2O (WATER)
Mass and charge balanced.
Compounds:
- NADH (MNXM10; chebi:57945), C21H27N7O14P2, charge -2, SMILES NC(=O)C1=CN([C@@H]2O[C@H](COP(=O)([O-])OP(=O)([O-])OC[C@H]3O[C@@H](N4C=NC5=C4N=CN=C5N)[C@H](O)[C@@H]3O)[C@@H](O)[C@H]2O)C=CC1
- acetyl-CoA (MNXM1104266; chebi:57288), C23H34N7O17P3S, charge -4, SMILES CC(=O)SCCNC(=O)CCNC(=O)[C@H](O)C(C)(C)COP(=O)([O-])OP(=O)([O-])OC[C@H]1O[C@@H](N2C=NC3=C2N=CN=C3N)[C@H](O)[C@@H]1OP(=O)([O-])[O-]
- propanoyl-CoA (MNXM1364266; chebi:57392), C24H36N7O17P3S, charge -4, SMILES CCC(=O)SCCNC(=O)CCNC(=O)[C@H](O)C(C)(C)COP(=O)([O-])OP(=O)([O-])OC[C@H]1O[C@@H](N2C=NC3=C2N=CN=C3N)[C@H](O)[C@@H]1OP(=O)([O-])[O-]
- H(+) (MNXM1; mnx:PROTON), H, charge 1, SMILES [H+]
- H2O2 (MNXM732620; chebi:16240), H2O2, charge 0, SMILES [H]OO[H]
- tricosanoyl-CoA (MNXM1104122; chebi:90118), C44H76N7O17P3S, charge -4, SMILES CCCCCCCCCCCCCCCCCCCCCCC(=O)SCCNC(=O)CCNC(=O)[C@H](O)C(C)(C)COP(=O)([O-])OP(=O)([O-])OC[C@H]1O[C@@H](N2C=NC3=C2N=CN=C3N)[C@H](O)[C@@H]1OP(=O)([O-])[O-]
- CoA (MNXM727276; chebi:57287), C21H32N7O16P3S, charge -4, SMILES CC(C)(COP(=O)([O-])OP(=O)([O-])OC[C@H]1O[C@@H](N2C=NC3=C2N=CN=C3N)[C@H](O)[C@@H]1OP(=O)([O-])[O-])[C@@H](O)C(=O)NCCC(=O)NCCS
- O2 (MNXM735438; chebi:15379), O2, charge 0, SMILES O=O
- NAD(+) (MNXM8; chebi:57540), C21H26N7O14P2, charge -1, SMILES NC(=O)C1=CC=C[N+]([C@@H]2O[C@H](COP(=O)([O-])OP(=O)([O-])OC[C@H]3O[C@@H](N4C=NC5=C4N=CN=C5N)[C@H](O)[C@@H]3O)[C@@H](O)[C@H]2O)=C1
- H2O (WATER; mnx:WATER), H2O, charge 0, SMILES [H]O[H]

The same reaction in each source database:
- BiGG HMR_3056 (HMR 3056): 10 Acetyl-CoA + 10 Hydrogen peroxide + 10 H+ + 10 Nicotinamide adenine dinucleotide - reduced + Propanoyl-CoA = 10 Coenzyme A + 10 H2O H2O + 10 Nicotinamide adenine dinucleotide + 10 O2 O2 + Tricosanoyl Coenzyme A
- VMH HMR_3056: 10 Nicotinamide adenine dinucleotide + 10 Coenzyme A + 10 O2 + 10 Water + Tricosanoyl Coenzyme A => 10 h + 10 Nicotinamide adenine dinucleotide - reduced + 10 Acetyl-CoA + 10 Hydrogen peroxide + Propanoyl-CoA
